Pathway figure: Implications of 15‐LOX‐1 in angiogenesis in different models
Paper: Emerging cellular functions of the lipid metabolizing enzyme 15‐Lipoxygenase‐1. Melis Çolakoğlu, et al. Cell Prolif. 2018 Oct;51(5):e12472. PMC6528901, Figure 4
Text mining of the figure suggests these Homo sapiens genes: ICAM1, CD47, ATF2

Caption: Implications of 15‐LOX‐1 in angiogenesis in different models. 15‐LOX‐1 has been implicated as a factor that both activates and inhibits angiogenesis. Expression of 15‐LOX‐1 in ECs reduced angiogenesis by reducing VEGF‐A, VEGF‐R2 and eNOs mRNA, and NO bioactivity, in vitro. In vivo, down‐regulation of VEGFR‐2 expression was via the upregulation of PPAR‐γ. 13‐HODE produced by 15‐LOX‐1 expressing cancer cells was shown to inhibit angiogenesis through enhanced expression of thrombospondin‐1 (TSP‐1) and ICAM‐1 in ECs. Increased ICAM‐1 expression may increase the recruitment of leukocytes and reduce endothelial cell anergy. On the other hand, 15‐HETE was shown as a tumourigenic factor in epithelial cells, and a pro‐angiogenic factor in ECs by activating the PI3K pathway. 15‐HETE was also found to mediate EC migration, tube formation and angiogenesis through enhanced ATF‐2 activity via the mitogen‐activated protein kinase (MAPK, Src, Rac1, MEK1, JNK1) cascade. The other PUFA metabolites generated by 15‐LOX‐1 activity need to be determined in order to clarify the context‐dependent action of the enzyme
